Selenocompound metabolism in an organism that the file does not name
Subsystem of Published model mus_musculus, a genome-scale metabolic model of an organism that the file does not name. It holds 5 reactions.
The model file names no subsystems; reactions are grouped by the subsystem or pathway that their identifiers have in BiGG, VMH, KEGG or MetaCyc, so a group may be only a fragment of its pathway.

reaction | equation | compartment | EC | gene rule | PMID
R04773_mt: Selenomethionine:tRNAMet ligase (AMP-forming) | ATP_mt + tRNA(Met)_mt + Selenomethionine_mt → Pyrophosphate_mt + AMP_mt + Selenomethionyl-tRNA(Met)_mt | mitochondria | - | - | -
R04773: Selenomethionine:tRNAMet ligase (AMP-forming) | ATP + Selenomethionine → Pyrophosphate + AMP + Selenomethionyl-tRNA(Met) | cytosol | - | - | -
R03599: Selenocysteine reductase | Reduced acceptor + Selenocysteine ⇌ Acceptor + L-Alanine + Selenide | cytosol | - | - | -
R03595: ATP:selenide, water phosphotransferase | H2O + ATP + Selenide ⇌ AMP + Selenophosphate | cytosol | - | - | -
R04929: ATP:sulfate adenylyltransferase | ATP + Selenate ⇌ Pyrophosphate + Adenylylselenate | cytosol | - | - | -